CTP synthase (pyrG, UniProt P0A7E5)

Organism: Escherichia coli K-12
Cofactors: Magnesium
EC: 6.3.4.2
Copies in the complex: 4

Reactions catalysed
Uridine triphosphate + L-Glutamine + Water + Adenosine triphosphate => Adenosine diphosphate + Hydrogen Ion + Phosphate + L-Glutamic acid + Cytidine triphosphate

Function
Involved in CTP synthase activity. Catalyzes the ATP-dependent amination of UTP to CTP with either L-glutamine or ammonia as the source of nitrogen.